Pathway figure: Model of the Cold Stress Response in Arabidopsis during the Day and Night.Plants recognize cold stress as two different signals and induce the three DREB1 genes encoding main switches of the cold stress response
Paper: Different Cold-Signaling Pathways Function in the Responses to Rapid and Gradual Decreases in Temperature. Satoshi Kidokoro, et al. Plant Cell. 2017 Apr;29(4):760-774. PMC5435423, F7
Text mining of the figure suggests these Homo sapiens genes: CCR1, CCA1

Caption: Model of the Cold Stress Response in Arabidopsis during the Day and Night.Plants recognize cold stress as two different signals and induce the three DREB1 genes encoding main switches of the cold stress response. The DREB1 genes are tandemly arrayed in the Arabidopsis genome in the order of DREB1B, DREB1A, and DREB1C. One of the signals is caused by a rapid drop in temperature. In this signaling pathway, CAMTA3 and CAMTA5 activate expression of DREB1B and DREB1C. The other signal is caused by low temperatures in general and includes both rapid and slow decreases in temperature. This signal activates expression of DREB1A and DREB1C strongly and that of DREB1B weakly. Activation of this signaling pathway may be controlled by the central oscillator of the circadian clock, involving CCA1 and LHY. During the day, both signaling systems efficiently function in response to slow and rapid temperature decreases. During the evening, only the signaling system involving CAMTAs is activated in response to a rapid temperature decrease. The arrows indicate positive regulatory pathways, and the question marks denote factors that remain to be confirmed.
